Reaction catalysed:
- methanol + NAD(+) = formaldehyde + NADH + H(+)
Rhea reactions: methanol + NAD(+) = formaldehyde + NADH + H(+) (RHEA:19401)
Cofactors recorded on its proteins: Mg(2+) (1), Zn(2+) (1)
Pathways recorded on its proteins:
- One-carbon metabolism; methanol degradation; formaldehyde from methanol (1)

Swiss-Prot proteins (1 in 1 organisms):
- Bacillus methanolicus: mdh (P31005)

This is EC 1.1.1.244, methanol dehydrogenase.
Class: Oxidoreductases (EC 1.-.-.-) > Acting on the CH-OH group of donors (EC 1.1.-.-) > With NAD(+) or NADP(+) as acceptor (EC 1.1.1.-)
